# Starch
KEGG compound C00369
Also called: Glycogen

## Properties
* Formula: (C12H20O10)n

## Reactions
* Starch + H2O <=> D-Glucose + Starch (R01790, EC 3.2.1.3)
* Starch + H2O <=> Dextrin + Starch (R02108, EC 3.2.1.1)
* Starch + H2O <=> Amylose + alpha-D-Glucose (R02109, EC 3.2.1.33)
* Amylose <=> Starch (R02110, EC 2.4.1.18)
* Starch + Orthophosphate <=> Amylose + D-Glucose 1-phosphate (R02111, EC 2.4.1.1)
* Starch <=> Dextrin + Maltose (R02112, EC 3.2.1.1, 3.2.1.133)
* Starch <=> alpha,alpha-Trehalose (R09995)
* Starch <=> Cyclomaltodextrin (R11260, EC 2.4.1.19)
* Starch + n H2O <=> (n+1) Maltodextrin (R11261, EC 3.2.1.68)

## Pathways
* Starch and sucrose metabolism (map00500)
* Metabolic pathways (map01100)
* Biosynthesis of secondary metabolites (map01110)
* Insulin signaling pathway (map04910)
* Insulin resistance (map04931)
* Carbohydrate digestion and absorption (map04973)
* Diabetic cardiomyopathy (map05415)

## Modules
* Trehalose biosynthesis, D-glucose-1P => trehalose (M00565)
* Glycogen biosynthesis, glucose-1P => glycogen/starch (M00854)
* Glycogen degradation, glycogen => glucose-6P (M00855)

## Networks
* Glycogen metabolism (nt06017)
* Lysosome (nt06551)

## Comment
* Same as: D00084 D06507 G10545

## Cross-references
* CAS: 9005-25-8
* PubChem: 3659
* ChEBI: 28017
* J-GLOBAL: J203.726B J203.727K J203.739D J203.741F
